hsa-miR-4521
Homo sapiens, miRTarBase

Content: experimentally tested microRNA to target interactions; genes are those of the organism named

Repressed targets with strong evidence (2):
- IGF2 (insulin like growth factor 2): PAR-CLIP, luciferasereporterassay, westernblotting, qrt-pcr (site AAUGUAAGCUUAUUUCCUUAGA); PMID 33407516
- FOXM1 (forkhead box M1): Immunohistochemistry (IHC), Immunoprecipitaion (IP), Luciferase reporter assay, qRT-PCR, Western blotting (site AAUGUAAGCUUAUUUCCUUAGA); Immunohistochemistry (IHC), Immunoprecipitaion (IP), Luciferase reporter assay, qRT-PCR, Western blotting (site AAAUGUA); PMID 33407516, 31541075

Weak evidence from HITS-CLIP, PMID 23313552 (4):
- GPKOW (G-patch domain and KOW motifs)
- CHRFAM7A (CHRNA7 (exons 5-10) and FAM7A (exons A-E) fusion)
- MTMR12 (myotubularin related protein 12)
- ANKRD13A (ankyrin repeat domain 13A)

Weak evidence from HITS-CLIP, PMID 23824327 (9):
MYCBP, SETBP1, BMPR1A, TMEM181, IMP4, URM1, GJD2, FOSL2, MAN2A1

Weak evidence from PAR-CLIP, PMID 20371350 (2):
KLHL42 ITGB1

Weak evidence from PAR-CLIP, PMID 21572407 (2):
- CCND2 (cyclin D2)
- NUFIP2 (nuclear FMR1 interacting protein 2)

Weak evidence from PAR-CLIP, PMID 22012620 (3):
CELF1, ELAVL2, CRIM1

Weak evidence from PAR-CLIP, PMID 22291592 (1):
- PPP1R1C (protein phosphatase 1 regulatory inhibitor subunit 1C)

Weak evidence from PAR-CLIP, PMID 23446348 (2):
IREB2, NPM1

Weak evidence from PAR-CLIP, PMID 23592263 (2):
- UBE2G1 (ubiquitin conjugating enzyme E2 G1)
- ZNF460 (zinc finger protein 460)

Weak evidence from PAR-CLIP, PMID 26701625 (5):
EIF5A2, ISCU, LINC01556, REPIN1, ZFAND3

Weak evidence from PAR-CLIP, PMID 27292025 (2):
- ABHD12 (abhydrolase domain containing 12, lysophospholipase)
- TRIM35 (tripartite motif containing 35)
